# Cholane derivatives

SwissLipids class SLM:000501256.
Parent class: Steroids and derivatives
ChEBI: CHEBI:131657
Subclasses: Cholane acids; Cholane esters; Cholane acids; Cholane acid conjugates